MNXR178408: RXN0-288.c

Reaction: MONOMER0-49 (MNXM570892) = PD00251 (MNXM588823) + choline (MNXM90)
Not balanced or not checked.
Compounds:
- MONOMER0-49 (MNXM570892; seedM:cpd29396)
- PD00251 (MNXM588823; seedM:cpd29451)
- choline (MNXM90; chebi:15354), C5H14NO, charge 1, SMILES C[N+](C)(C)CCO

The same reaction in each source database:
- ModelSEED rxn28635 (RXN0-288.c): Choline + PD00251 = MONOMER0-49
